Relations of Homo sapiens CBFA2T2 in Comparative Toxicogenomics Database, through Pathway Commons

CBFA2T2 is affected by Aflatoxin B2 alpha [PMID 30157460]; Arsenic [PMID 25304211]; FR900359 [PMID 37730182]; Lactic Acid [PMID 30851411]; benzo[e]pyrene [PMID 30157460]; cyclosporin A [PMID 20106945]; dicrotophos [PMID 28302478]; doxorubicin [PMID 29803840]; ethyl methanesulfonate [PMID 23649840]; formaldehyde [PMID 20655997]; geraniol [PMID 27683099]; methapyrilene [PMID 30157460]; methyl methanesulfonate [PMID 23649840]; methylmercury chloride [PMID 28001369]; ozone [PMID 35430440]; paracetamol [PMID 21420995, 26690555, 29067470]; sunitinib [PMID 31533062]; uranium atom [PMID 15672453]; urethane [PMID 28818685]; valproic acid [PMID 17292431, 19101580, 23179753, 25979313, 29154799].